Pathway: isopentenyl diphosphate biosynthesis via DXP pathway
Organism: Clavibacter michiganensis subsp. michiganensis (strain NCPPB 382)

Class: Isoprenoid biosynthesis

Sub-pathway: isopentenyl diphosphate from 1-deoxy-D-xylulose 5-phosphate
Step 2 of 6: Bifunctional enzyme IspD/IspF, gene ispDF (CMM_2489), UniProt A5CTY4, EC 2.7.7.60, 4.6.1.12
  2-C-methyl-D-erythritol 4-phosphate + CTP + H(+) = 4-CDP-2-C-methyl-D-erythritol + diphosphate [RHEA:13429]
  4-CDP-2-C-methyl-D-erythritol 2-phosphate = 2-C-methyl-D-erythritol 2,4-cyclic diphosphate + CMP [RHEA:23864]
  Cofactors: a divalent metal cation
  Evidence for the pathway: by sequence model
Step 3 of 6: 4-diphosphocytidyl-2-C-methyl-D-erythritol kinase, gene ispE (CMM_2367), UniProt A5CTL3, EC 2.7.1.148
  4-CDP-2-C-methyl-D-erythritol + ATP = 4-CDP-2-C-methyl-D-erythritol 2-phosphate + ADP + H(+) [RHEA:18437]
  Function: Catalyzes the phosphorylation of the position 2 hydroxy group of 4-diphosphocytidyl-2C-methyl-D-erythritol.
  Evidence for the pathway: by sequence model
Step 4 of 6: Bifunctional enzyme IspD/IspF, gene ispDF (CMM_2489), UniProt A5CTY4, EC 2.7.7.60, 4.6.1.12
  2-C-methyl-D-erythritol 4-phosphate + CTP + H(+) = 4-CDP-2-C-methyl-D-erythritol + diphosphate [RHEA:13429]
  4-CDP-2-C-methyl-D-erythritol 2-phosphate = 2-C-methyl-D-erythritol 2,4-cyclic diphosphate + CMP [RHEA:23864]
  Cofactors: a divalent metal cation
  Function: Bifunctional enzyme that catalyzes the formation of 4-diphosphocytidyl-2-C-methyl-D-erythritol from CTP and 2-C-methyl-D-erythritol 4-phosphate (MEP) (IspD), and catalyzes the conversion of 4-diphosphocytidyl-2-C-methyl-D-erythritol 2-phosphate (CDP-ME2P) to 2-C-methyl-D-erythritol 2,4-cyclodiphosphate (ME-CPP) with a corresponding release of cytidine 5-monophosphate (CMP) (IspF).
  Evidence for the pathway: by sequence model
Step 5 of 6: 4-hydroxy-3-methylbut-2-en-1-yl diphosphate synthase (flavodoxin), gene ispG (CMM_2156), UniProt A5CT01, EC 1.17.7.3
  (2E)-4-hydroxy-3-methylbut-2-enyl diphosphate + oxidized [flavodoxin] + H2O + 2 H(+) = 2-C-methyl-D-erythritol 2,4-cyclic diphosphate + reduced [flavodoxin] [RHEA:43604]
  Cofactors: [4Fe-4S] cluster
  Function: Converts 2C-methyl-D-erythritol 2,4-cyclodiphosphate (ME-2,4cPP) into 1-hydroxy-2-methyl-2-(E)-butenyl 4-diphosphate.
  Evidence for the pathway: by sequence model
